DCT (dopachrome tautomerase (dopachrome delta-isomerase, tyrosine-related protein 2))
Signalling relations curated in SPIKE. Organism: Homo sapiens.

- Upstream: SOX10 activates (+) DCT by transcription regulation [Ludwig 2004, PMID 14706856]
- Interacts with: VCL (IP) [PMID 16189514]